Organism: Clostridium tetani (strain Massachusetts / E88)

Member: Cobalt transport protein CbiM, gene cbiM (CTC_00723), UniProt Q897L1
  Location: Cell membrane; Multi-pass membrane protein
  Function: Part of the energy-coupling factor (ECF) transporter complex CbiMNOQ involved in cobalt import.
  Evidence for the pathway: by sequence model
Member: Cobalamin biosynthesis protein CobD, gene cobD (CTC_00721), UniProt Q897L3
  Location: Cell membrane; Multi-pass membrane protein
  Function: Converts cobyric acid to cobinamide by the addition of aminopropanol on the F carboxylic group.
  Evidence for the pathway: by sequence model
Member: Cobyric acid synthase, gene cobQ (CTC_00720), UniProt Q897L4
  Function: Catalyzes amidations at positions B, D, E, and G on adenosylcobyrinic A,C-diamide. NH(2) groups are provided by glutamine, and one molecule of ATP is hydrogenolyzed for each amidation.
  Evidence for the pathway: by sequence model

Sub-pathway: cob(II)yrinate a,c-diamide from sirohydrochlorin (anaerobic route)
Step 6 of 10: Cobalt-precorrin-5B C(1)-methyltransferase, gene cbiD (CTC_00733), UniProt Q897K1, EC 2.1.1.195
  Co-precorrin-5B + S-adenosyl-L-methionine = Co-precorrin-6A + S-adenosyl-L-homocysteine [RHEA:26285]
  Evidence for the pathway: by sequence model
Step 10 of 10: Cobyrinate a,c-diamide synthase, gene cbiA (CTC_00731), UniProt Q897K3, EC 6.3.5.11
  cob(II)yrinate + 2 L-glutamine + 2 ATP + 2 H2O = cob(II)yrinate a,c diamide + 2 L-glutamate + 2 ADP + 2 phosphate + 2 H(+) [RHEA:26289]
  Cofactors: Mg(2+)
  Function: Catalyzes the ATP-dependent amidation of the two carboxylate groups at positions a and c of cobyrinate, using either L-glutamine or ammonia as the nitrogen source.
  Evidence for the pathway: by sequence model

Sub-pathway: adenosylcobalamin from cob(II)yrinate a,c-diamide
Step 7 of 7: Adenosylcobinamide-GDP ribazoletransferase, gene cobS (CTC_00719), UniProt Q897L5, EC 2.7.8.26
  alpha-ribazole + adenosylcob(III)inamide-GDP = adenosylcob(III)alamin + GMP + H(+) [RHEA:16049]
  alpha-ribazole 5'-phosphate + adenosylcob(III)inamide-GDP = adenosylcob(III)alamin 5'-phosphate + GMP + H(+) [RHEA:23560]
  Cofactors: Mg(2+)
  Location: Cell membrane; Multi-pass membrane protein
  Function: Joins adenosylcobinamide-GDP and alpha-ribazole to generate adenosylcobalamin (Ado-cobalamin). Also synthesizes adenosylcobalamin 5'-phosphate from adenosylcobinamide-GDP and alpha-ribazole 5'-phosphate.
  Evidence for the pathway: by sequence model

Pathway: adenosylcobalamin biosynthesis (cofactor biosynthesis) in Clostridium tetani (strain Massachusetts / E88).
